Arthrogryposis renal dysfunction cholestasis syndrome
Organism: Homo sapiens
Source: DisGeNet, disease

Members (2):
- VIPAS39, VPS33B